Organism: Clostridium botulinum (strain Langeland / NCTC 10281 / Type F)

Sub-pathway: chorismate from D-erythrose 4-phosphate and phosphoenolpyruvate
Step 3 of 7: 3-dehydroquinate dehydratase, gene aroQ (CLI_1962), UniProt A7GEL0, EC 4.2.1.10
  3-dehydroquinate = 3-dehydroshikimate + H2O [RHEA:21096]
  Function: Catalyzes a trans-dehydration via an enolate intermediate.
  Evidence for the pathway: by sequence model
Step 4 of 7: Shikimate dehydrogenase (NADP(+)), gene aroE (CLI_2602), UniProt A7GGC7, EC 1.1.1.25
  shikimate + NADP(+) = 3-dehydroshikimate + NADPH + H(+) [RHEA:17737]
  Evidence for the pathway: by sequence model
Step 5 of 7: Shikimate kinase, gene aroK (CLI_1963), UniProt A7GEL1, EC 2.7.1.71
  shikimate + ATP = 3-phosphoshikimate + ADP + H(+) [RHEA:13121]
  Cofactors: Mg(2+)
  Location: Cytoplasm
  Function: Catalyzes the specific phosphorylation of the 3-hydroxyl group of shikimic acid using ATP as a cosubstrate.
  Evidence for the pathway: by sequence model

Pathway: chorismate biosynthesis (metabolic intermediate biosynthesis) in Clostridium botulinum (strain Langeland / NCTC 10281 / Type F).
